CD44/CD44v6 and CIC apoptosis resistance
CD44/CD44v6 a Reliable Companion in Cancer-Initiating Cell Maintenance and Tumor Progression. Zhe Wang, et al. Front Cell Dev Biol. 2018;6:97. PMC6122270, F3

CD44/CD44v6 and CIC apoptosis resistance: (A–H) CD44 becomes engaged in apoptosis resistance by several mechanisms. (A) CD44v6 interferes with receptor-mediated apoptosis induction by preventing FAS trimerization. Antibody blocking of CD44v6 rescues FAS receptor initiated apoptosis; (B) Upon HA-crosslinking, CD44-associated src becomes activated, the CD44 complex which additionally contains HSP70 and CDC37 phosphorylates ERBB2/ERBB3, which binds neuregulin and activates the anti-apoptotic PI3K/Akt signaling pathways. In addition, Cox2 transcription becomes promoted. The latter stimulates PEC2 and blocks caspase 3 activation, which prohibits the execution phase of apoptosis. (C) Activation of c-Met via CD44v6-bound HGF promotes activation of the PI3K/Akt and the PKC-Ras-ERK pathway, activated ERK1/2 contributing to Akt phosphorylation, supporting anti-apoptotic Bcl2 and BclXl liberation. (D) Under stress, Merlin binds to the CD44-ICD leading to activation of the Hippo pathways that promotes caspase 3 cleavage, which initiates the execution phase of apoptosis. In the presence of CD44v3, merlin does not associated with the CD44-ICD; activation of the Hippo pathway is attenuated accompanied by increased apoptosis resistance. (E) CD44v3 contributes to apoptosis protection by binding proHBEGF that becomes cleaved via recruited MMP7. After loading on ERBB4, anti-apoptotic pathways become activated. (F) CD44v6-associated MMP14 accounts for proMMP9 cleavage. Activated MMP9 interferes with TGFβ activation, prohibiting TGFβ-promoted apoptosis induction. (G) Both CD44 and HA contribute to drug resistance. MDR genes are associated with CD44 and CD44 regulates expression of drug transporters by HA-activated CD44 binding to Gab1, which promotes PI3K activation. Activated PI3K stimulates HA production as well as MDR transporter expression. Alternatively, HA binding to CD44 upregulates p300 expression and its acetyltransferase activity, which sustains acetylating β-catenin and NFκB-p65. β-catenin and NFκB are cotranscription factors for MDR1. HA crosslinking stabilizes the CD44-MDR1 complex. Instead, upon Hyal activation and HA degradation the complex becomes internalized, all components including S100A and Annexin II being recovered in the cytoplasm. (H) Via PKC activation CD44v3 promotes Nanog phosphorylation, which induced miR-21 production accounting for MDR1 release from repression.

Possible Homo sapiens genes, matched automatically to the figure's text: FAS, CDC37, CASP3, CSP3, HGF, LAT, HBEGF, MMP7, MMP9, GRB2, GAB1, PC, NANOG, XIAP, PDCD4, ERBB4
